MNXR185048: reaction in the MetaNetX namespace

Reaction: nitric oxide + PROT-CYS + O2 = superoxide + a [protein] 3-nitrosothio-L-alanine + H(+)
Mass and charge balanced.

The same reaction in each source database:
- ModelSEED rxn43260: O2 + NO + PROT-CYS = 2 H+ + O2- + Protein-nitrosothiol-L-alanine
